EC 1.11.1.13, manganese peroxidase (SABIO-RK enzyme)
Other names: Mn(II):hydrogen-peroxide oxidoreductase; peroxidase-M2; Mn-dependent (NADH-oxidizing) peroxidase
Class: Oxidoreductases > Acting on a peroxide as acceptor (peroxidases) > Peroxidase

Reactions measured:
- 2 H2O + 2 Mn3+ <-> 2 H+ + 2 Mn2+ + H2O2
- 2 H+ + H2O2 + 2 Hexacyanoferrate(II) <-> 2 H2O + 2 Hexacyanoferrate(III)